Amino group donor
KEGG compound C11349

Reactions:
* D-Glucose 1-phosphate + Nucleoside triphosphate + Amino group donor + Activated methyl group <=> NDP-N-methyl-L-glucosamine + Orthophosphate (R05512)

Comment:
* Formula: NH2

Cross-references:
* PubChem: 13524
